# DDOST
Organism: Homo sapiens

Complexes listed under this subunit:
HT_DM_Cluster116: STOM, DDOST, JAGN1, STOML3, SSR3 [Compleat; PMID 22036573]